Reaction: NADH + H(+) + cholest-5-en-3-one = cholesterol + NAD(+)
Mass and charge balanced.
Compounds:
- NADH (MNXM10; chebi:57945), C21H27N7O14P2, charge -2, SMILES NC(=O)C1=CN([C@@H]2O[C@H](COP(=O)([O-])OP(=O)([O-])OC[C@H]3O[C@@H](N4C=NC5=C4N=CN=C5N)[C@H](O)[C@@H]3O)[C@@H](O)[C@H]2O)C=CC1
- H(+) (MNXM1; mnx:PROTON), H, charge 1, SMILES [H+]
- cholest-5-en-3-one (MNXM733654; chebi:63906), C27H44O, charge 0, SMILES CC(C)CCC[C@@H](C)[C@H]1CC[C@H]2[C@@H]3CC=C4CC(=O)CC[C@]4(C)[C@H]3CC[C@]12C
- cholesterol (MNXM726122; chebi:16113), C27H46O, charge 0, SMILES CC(C)CCC[C@@H](C)[C@H]1CC[C@H]2[C@@H]3CC=C4C[C@@H](O)CC[C@]4(C)[C@H]3CC[C@]12C
- NAD(+) (MNXM8; chebi:57540), C21H26N7O14P2, charge -1, SMILES NC(=O)C1=CC=C[N+]([C@@H]2O[C@H](COP(=O)([O-])OP(=O)([O-])OC[C@H]3O[C@@H](N4C=NC5=C4N=CN=C5N)[C@H](O)[C@@H]3O)[C@@H](O)[C@H]2O)=C1

The same reaction in each source database:
- MetaCyc: cholesterol + NAD+ <=> cholest-5-en-3-one + NADH + H+
- Rhea: cholesterol + NAD(+) = cholest-5-en-3-one + NADH + H(+)
- ModelSEED: NAD + Cholesterol = NADH + H+ + cholest-5-en-3-one

Names: cholesterol dehydrogenase; RXN-12693.c; 3beta-hydroxy-Delta(5)-steroid dehydrogenase
EC numbers: 1.1.1.145 (3beta-hydroxy-Delta(5)-steroid dehydrogenase)
Source identifiers: MetaCyc RXN-12693, Rhea 35459, ModelSEED rxn23108
MetaNetX MNXR117697
